A drug

[Properties]
* Formula: C24H34N4O5S
* Exact mass: 490.2250
* Mol weight: 490.62

[Efficacy]
* Antidiabetic, Hypoglycemic, Sulfonylurea receptor agonist

[Diseases]
* Type 2 diabetes mellitus

[Targets]
* ABCC8 (SUR1)

[Pathways of the targets]
* ABC transporters (hsa02010)
* Insulin secretion (hsa04911)
* Type II diabetes mellitus (hsa04930)

[Metabolism]
* Enzyme: CYP2C9

[Class]
* Antidiabetic agent
* DG01508  Sulfonylurea receptor agonist
* DG01734  Sulfonylurea
* DG02044  Hypoglycemic agent
* DG01734  Sulfonylurea
* Metabolizing enzyme substrate
* DG01642  CYP2C9 substrate

The drug described above: Glimepiride (JP18/USP/INN)
KEGG drug D00593
Also called: Amaryl (TN)

[Products]
* GLIMEPIRIDE (A-S Medication Solutions), GLIMEPIRIDE (A-S Medication Solutions), GLIMEPIRIDE (A-S Medication Solutions), GLIMEPIRIDE (A-S Medication Solutions), GLIMEPIRIDE (A-S Medication Solutions), GLIMEPIRIDE (A-S Medication Solutions), GLIMEPIRIDE (A-S Medication Solutions), GLIMEPIRIDE (A-S Medication Solutions), GLIMEPIRIDE (A-S Medication Solutions), GLIMEPIRIDE (A-S Medication Solutions), GLIMEPIRIDE (A-S Medication Solutions), GLIMEPIRIDE (A-S Medication Solutions), GLIMEPIRIDE (A-S Medication Solutions), GLIMEPIRIDE (A-S Medication Solutions), GLIMEPIRIDE (Accord Healthcare), GLIMEPIRIDE (American Health Packaging), GLIMEPIRIDE (Aphena Pharma Solutions - Tennessee), GLIMEPIRIDE (Aurobindo Pharma Limited), GLIMEPIRIDE (AvPAK), GLIMEPIRIDE (BluePoint Laboratories), GLIMEPIRIDE (Bryant Ranch Prepack), GLIMEPIRIDE (Bryant Ranch Prepack), GLIMEPIRIDE (Bryant Ranch Prepack), GLIMEPIRIDE (Bryant Ranch Prepack), GLIMEPIRIDE (Bryant Ranch Prepack), GLIMEPIRIDE (Bryant Ranch Prepack), GLIMEPIRIDE (Bryant Ranch Prepack), GLIMEPIRIDE (Bryant Ranch Prepack), GLIMEPIRIDE (Bryant Ranch Prepack), GLIMEPIRIDE (Cardinal Health 107), GLIMEPIRIDE (Carlsbad Technology), GLIMEPIRIDE (Coupler LLC), GLIMEPIRIDE (Direct_Rx), GLIMEPIRIDE (Direct_Rx), GLIMEPIRIDE (Direct_rx), GLIMEPIRIDE (Dr. Reddy's Laboratories Limited), GLIMEPIRIDE (Florida Pharmaceutical Products), GLIMEPIRIDE (Golden State Medical Supply), GLIMEPIRIDE (Legacy Pharmaceutical Packaging), GLIMEPIRIDE (Micro Labs Limited), GLIMEPIRIDE (NCS HealthCare of KY), GLIMEPIRIDE (Northwind Pharmaceuticals), GLIMEPIRIDE (Northwind Pharmaceuticals), GLIMEPIRIDE (Northwind Pharmaceuticals), GLIMEPIRIDE (Northwind Pharmaceuticals), GLIMEPIRIDE (Northwind Pharmaceuticals), GLIMEPIRIDE (NuCare Pharmaceuticals), GLIMEPIRIDE (NuCare Pharmaceuticals), GLIMEPIRIDE (PD-Rx Pharmaceuticals), GLIMEPIRIDE (PD-Rx Pharmaceuticals), GLIMEPIRIDE (PD-Rx Pharmaceuticals), GLIMEPIRIDE (PD-Rx Pharmaceuticals), GLIMEPIRIDE (PD-Rx Pharmaceuticals), GLIMEPIRIDE (PD-Rx Pharmaceuticals), GLIMEPIRIDE (PD-Rx Pharmaceuticals), GLIMEPIRIDE (PD-Rx Pharmaceuticals), GLIMEPIRIDE (PD-Rx Pharmaceuticals), GLIMEPIRIDE (PD-Rx Pharmaceuticals), GLIMEPIRIDE (Preferred Pharmaceuticals), GLIMEPIRIDE (Preferred Pharmaceuticals), GLIMEPIRIDE (Preferred Pharmaceuticals), GLIMEPIRIDE (Proficient Rx LP), GLIMEPIRIDE (Proficient Rx LP), GLIMEPIRIDE (Proficient Rx LP), GLIMEPIRIDE (Proficient Rx LP), GLIMEPIRIDE (Proficient Rx LP), GLIMEPIRIDE (Proficient Rx LP), GLIMEPIRIDE (Proficient Rx LP), GLIMEPIRIDE (REMEDYREPACK), GLIMEPIRIDE (REMEDYREPACK), GLIMEPIRIDE (Rising Pharma Holdings), GLIMEPIRIDE (ST. MARY'S MEDICAL PARK PHARMACY), GLIMEPIRIDE (ST. MARY'S MEDICAL PARK PHARMACY), GLIMEPIRIDE (Solco Healthcare U.S.), GLIMEPIRIDE (St. Mary's Medical Park Pharmacy), GLIMEPIRIDE (Virtus Pharmaceuticals), GLIMEPIRIDE 3 MG (Lifsa Drugs LLC)

[Classification]
* Anatomical Therapeutic Chemical (ATC) classification > A ALIMENTARY TRACT AND METABOLISM > A10 DRUGS USED IN DIABETES > A10B BLOOD GLUCOSE LOWERING DRUGS, EXCL. INSULINS > A10BB Sulfonylureas > A10BB12 Glimepiride
* USP drug classification > Blood Glucose Regulators > Antidiabetic Agents > Sulfonylureas > Glimepiride
* Therapeutic category of drugs in Japan > 3  Agents affecting metabolism > 39  Other agents affecting metabolism > 396  Antidiabetic agents > 3961  Sulfonylureas
* Drug groups > Antidiabetic agent > DG01508  Sulfonylurea receptor agonist > DG01734  Sulfonylurea
* Drug groups > Antidiabetic agent > DG02044  Hypoglycemic agent > DG01734  Sulfonylurea
* Drug groups > Metabolizing enzyme substrate > DG01642  CYP2C9 substrate
* Drug classes > Antidiabetic agent > DG01734  Sulfonylurea
* Drug classes > Antidiabetic agent > DG02044  Hypoglycemic agent
* Target-based classification of drugs > Transporters > ABC transporters > ABCC subfamily > ABCC8 (SUR1)
* Drugs listed in the Japanese Pharmacopoeia > Chemicals
* Drug metabolizing enzymes and transporters [br08309.html] > Drug metabolizing enzymes
* Pharmacogenomic biomarkers [br08341.html] > Polymorphisms and mutations affecting drug response

[Comment]
* Sulfonylurea
* Same as: C07669
* Therapeutic category: 3961
* ATC code: A10BB12
* Product: D00593<JP/US>
* Product (mixture): D09848<JP/US>

[Cross-references]
* CAS: 93479-97-1
* PubChem: 7847659
* PDB-CCD: GMR[PDBj]
* LigandBox: D00593
* NIKKAJI: J35.096F
